Text mining of the figure suggests these Homo sapiens genes: MBL2, CR1, MASP2, C4A, C4B, C3, C9, C6, CD59, CS

Caption: Schematic representation of the top‐scoring, statistically significant pathway map indicated downregulation of genes involved in immune response in myocardium of patients with repair of tetralogy of Fallot undergoing pulmonary valve replacement (rToF‐PVR) . The top‐scoring map (map with the lowest P value) based on enrichment distribution sorted by "statistically significant maps" was the Immune response_Lectin induced complement pathway. This shows negative regulation (blue thermometer) of most genes involved in this pathway, implying suppression of immune pathways in rToF‐PVR myocardium. Only 1 gene displayed upregulated expression (red thermometer). Many genes in the second and third top‐scoring maps overlapped with this map. The material in this figure is reproduced under a licence from Clarivate Analytics. This material may not be copied or redistributed in whole or in part without the written consent of Clarivate Analytics.
Paper: Right Ventricle Has Normal Myofilament Function But Shows Perturbations in the Expression of Extracellular Matrix Genes in Patients With Tetralogy of Fallot Undergoing Pulmonary Valve Replacement. Daniel Brayson, et al. J Am Heart Assoc. 2020 Aug 18;9(16):e015342. PMC7660801, F5
Pathway figure: Right Ventricle Has Normal Myofilament Function But Shows Perturbations in the Expression of Extracellular Matrix Genes in Patients With Tetralogy of Fallot Undergoing Pulmonary Valve Replacement
